Regulon: RhaS regulon
Species: Erwinia carotovora subsp. atroseptica SCRI1043
Database: RegPrecise 3
Biological process: Rhamnose utilization
Effector: Rhamnose
Regulator family: AraC
Regulator locus tag: ECA0441
Regulog: RhaS - Enterobacteriales
Regulator type: Transcription factor
Regulation mode: activator
Size: 13 genes in 7 operons
Method: comparative genomics reconstruction; positions are relative to the first gene's start codon

Regulated operons:
- rhiE. Site: TTCTTCCCGCTAGTGCCA-(15)-TGGCAGTAGCGGGAAGGA at -294 (score 9.9). Genes: rhiE (ECA0804): Rhamnogalacturonate lyase precursor (EC 4.2.2.-).
- aldA. Site: ATCATGACTTTTTTGCCA-(15)-TGGCAGCTATGAAAAGGT at -279 (score 10.1). Genes: aldA (ECA0118): Aldehyde dehydrogenase A (EC 1.2.1.22).
- rhiT-rhiN. Site: ATCTTCCCTGTGCTGCCA-(15)-TGGCAAAAGCGCAAAGGT at -123 (score 10.6). Genes: rhiT (ECA3560): Rhamnogalacturonide transporter; rhiN (ECA3559): Rhamnogalacturonyl hydrolase (EC 3.2.1.172).
- rhaT. Site: ACCTTCAAACCGATGCCG-(15)-TGGCACGCATCTGAAGGT at -171 (score 8.4). Genes: rhaT (ECA0450): L-rhamnose:proton symporter.
- rhaS-rhaR. Site: ACCTTCCAATGAGTGCCA-(15)-TGGCAAAATGACAAAGCT at -262 (score 9.8). Genes: rhaS (ECA0441): L-rhamnose operon transcriptional activator RhaS, AraC family; rhaR (ECA0442): L-rhamnose operon transcriptional activator RhaR, AraC family.
- ECA2209-ECA2210. Site: ATCTTTATCCTACTGCCA-(15)-TGGCAATAATGTGAAGGT at -238 (score 10.7). Genes: ECA2209: putative oxidoreductase; ECA2210: periplasmic binding protein precursor.
- rhaB-rhaA-rhaD-rhaM. Site: AGCTTTGTCATTTTGCCA-(15)-TGGCACTCATTGGAAGGT at -105 (score 9.7). Genes: rhaB (ECA0440): Rhamnulokinase (EC 2.7.1.5); rhaA (ECA0439): L-rhamnose isomerase (EC 5.3.1.14); rhaD (ECA0438): Rhamnulose-1-phosphate aldolase (EC 4.1.2.19); rhaM (ECA0437): L-rhamnose mutarotase.
